MNXR172583: 2-hydroxymuconate tautomerase

Reaction: 5-Chloro-2-oxo-3-pentenoate = (2E,4Z)-5-Chloro-2-hydroxypenta-2,4-dienoic acid
Not balanced or not checked.
Compounds:
- 5-Chloro-2-oxo-3-pentenoate (MNXM1100014; sabiorkM:30615)
- (2E,4Z)-5-Chloro-2-hydroxypenta-2,4-dienoic acid (MNXM1100015; sabiorkM:30616)
EC numbers: 5.3.2.6 (2-hydroxymuconate tautomerase)

The same reaction in each source database:
- SABIO-RK 14756: (2E,4Z)-5-Chloro-2-hydroxypenta-2,4-dienoic acid = 5-Chloro-2-oxo-3-pentenoate
